A KEGG ortholog group

Functional classification:
KEGG Orthology (KO) > Brite Hierarchies > Protein families: signaling and cellular processes > Transporters
Transporters > Solute carrier family (SLC) > SLC7: Cationic amino acid transporter/glycoprotein-associated

The ortholog described above: solute carrier family 7 (D/L-type amino acid transporter), member 10
KEGG ortholog K13782
Symbol: SLC7A10, ASC1

Genes in model organisms:
Homo sapiens (human): SLC7A10
Mus musculus (house mouse): Slc7a10
Rattus norvegicus (rat): Slc7a10
Danio rerio (zebrafish): slc7a10b, slc7a10a

Cross-references:
GO: 0015194
TC: 2.A.3.8.13 2.A.3.8.21

References:
Nakauchi J et al. Cloning and characterization of a human brain Na(+)-independent transporter for small neutral amino acids that transports D-serine with high affinity. Neurosci Lett 287:231-5 (2000) doi:10.1016/S0304-3940(00)01169-1
